Curated chemical-gene interactions, Comparative Toxicogenomics Database
Organism: Homo sapiens

Interactions in context:
- the compound binds to and results in decreased activity of SLC15A1 protein (PMID 21712612)
- Zinc inhibits the reaction [the compound binds to SLC15A1 protein] (PMID 21712612)
- [Zinc inhibits the reaction [the compound binds to SLC15A1 protein]] which results in decreased uptake of the compound (PMID 21712612)

Compound: JBP 485 (MeSH C412308)
